Baricitinib Drug Metabolism (PW132428)

Organism: Homo sapiens
Category: Metabolic

Description
Baricitinib is a drug that is not metabolized by the human body as determined by current research and biotransformer analysis. Baricitinib passes through the liver and is then excreted from the body mainly through the kidney.

Proteins
Solute carrier organic anion transporter family member 1B1 (SLCO1B1, Q9Y6L6)

Compounds and other labels in the diagram
Liver

References
PMID 29126136